Reaction: Asn(-b1)GlcNAc(4-b1)GlcNAc(4-b1)Man[(6-a1)Man](3-a1)Man (MNXM1093325) [side 1] = Asn(-b1)GlcNAc(4-b1)GlcNAc(4-b1)Man[(6-a1)Man](3-a1)Man (MNXM1093325) [side 2]
Mass and charge balanced. Transport between compartments.
Compounds:
- Asn(-b1)GlcNAc(4-b1)GlcNAc(4-b1)Man[(6-a1)Man](3-a1)Man (MNXM1093325; biggM:m2masn)

The same reaction in each source database:
- BiGG: Asn(-b1)GlcNAc(4-b1)GlcNAc(4-b1)Man[(6-a1)Man](3-a1)Man [model boundary] = Asn(-b1)GlcNAc(4-b1)GlcNAc(4-b1)Man[(6-a1)Man](3-a1)Man [cytosol]

Names: Demand m2masn

Source identifiers: BiGG DM_m2masn_c
MetaNetX MNXR155936
